Organism: Bos taurus
EC: 3.4.24.71
Specific function: Converts big endothelin-1 to endothelin-1.
Domains: Peptidase_M13 (PF01431), Peptidase_M13_N (PF05649)

## Associated metabolites
Big endothelin

## Gene Ontology
Biological process: peptide hormone processing; protein processing; proteolysis
Cellular component: plasma membrane; membrane; integral to membrane
Molecular function: metal ion binding; protein homodimerization activity; endopeptidase activity; metalloendopeptidase activity

## References
PMID 7805846, PMID 26806547

Protein: Endothelin-converting enzyme 1 (gene ECE1, UniProt P42891, HMDBP12654); also called ECE-1